Pathway: LPS lipid A biosynthesis
Organism: Anaeromyxobacter sp. (strain K)

Class: Bacterial outer membrane biogenesis

Member: Bifunctional protein GlmU, gene glmU (AnaeK_4068), UniProt B4UGJ1, EC 2.7.7.23, 2.3.1.157
  alpha-D-glucosamine 1-phosphate + acetyl-CoA = N-acetyl-alpha-D-glucosamine 1-phosphate + CoA + H(+) [RHEA:13725]
  N-acetyl-alpha-D-glucosamine 1-phosphate + UTP + H(+) = UDP-N-acetyl-alpha-D-glucosamine + diphosphate [RHEA:13509]
  Cofactors: Mg(2+)
  Location: Cytoplasm
  Evidence for the pathway: by sequence model
Member: Lipid-A-disaccharide synthase, gene lpxB (AnaeK_2711), UniProt B4UHR6, EC 2.4.1.182
  a lipid X + a UDP-2-N,3-O-bis[(3R)-3-hydroxyacyl]-alpha-D-glucosamine = a lipid A disaccharide + UDP + H(+) [RHEA:67828]
  Evidence for the pathway: by sequence model
Member: UDP-3-O-acylglucosamine N-acyltransferase, gene lpxD (AnaeK_1142), UniProt B4UGV0, EC 2.3.1.191
  a UDP-3-O-[(3R)-3-hydroxyacyl]-alpha-D-glucosamine + a (3R)-hydroxyacyl-[ACP] = a UDP-2-N,3-O-bis[(3R)-3-hydroxyacyl]-alpha-D-glucosamine + holo-[ACP] + H(+) [RHEA:53836]
  Evidence for the pathway: by sequence model
